MNXR132874: cytokinin dehydrogenase

Reaction: Reduced acceptor + 3-methyl-2-butenal + 6-methyladenine = N-Methyl-isopentenyladenine + ubiquinone-0 + H2O
Not balanced or not checked.
Compounds:
- Reduced acceptor (MNXM1102420; sabiorkM:3063)
- 3-methyl-2-butenal (MNXM1359; chebi:15825), C5H8O, charge 0, SMILES CC(C)=CC=O
- 6-methyladenine (MNXM14989; chebi:28871), C6H7N5, charge 0, SMILES CNC1=C2N=CNC2=NC=N1
- N-Methyl-isopentenyladenine (MNXM164957; sabiorkM:18838), C12H17N5, charge 0, SMILES CC(C)=CCN(C)C1=C2N=CN(C)C2=NC=N1
- ubiquinone-0 (MNXM7858; chebi:27906), C9H10O4, charge 0, SMILES COC1=C(OC)C(=O)C(C)=CC1=O
- H2O (WATER; mnx:WATER), H2O, charge 0, SMILES [H]O[H]
EC numbers: 1.5.99.12 (cytokinin dehydrogenase)

The same reaction in each source database:
- SABIO-RK 6677: H2O + 2,3-Dimethoxy-5-methyl-1,4-benzoquinone + N-Methyl-isopentenyladenine = Reduced acceptor + 3-Methylbut-2-enal + 6-Methylaminopurine
